MNXR183653: reaction in the MetaNetX namespace

Reaction: flavuxanthin = sarprenoxanthin
Mass and charge balanced.
Compounds:
- flavuxanthin (MNXM164773; chebi:139515), C50H72O2, charge 0, SMILES C=C(C)C(C/C=C(\C)CO)CC/C(C)=C/C=C/C(C)=C/C=C/C(C)=C/C=C/C=C(C)/C=C/C=C(C)/C=C/C=C(\C)CCC(C/C=C(\C)CO)C(=C)C
- sarprenoxanthin (MNXM818734; metacycM:CPD-20669), C50H72O2, charge 0, SMILES C=C1CCC(C/C=C(\C)CO)C(C)(C)C1/C=C/C(C)=C/C=C/C(C)=C/C=C/C=C(C)/C=C/C=C(C)/C=C/C1C(C)=CCC(C/C=C(\C)CO)C1(C)C
EC numbers: 5.5.1; 5.5.1.-

The same reaction in each source database:
- MetaCyc RXN-19177: flavuxanthin => sarprenoxanthin
- ModelSEED rxn40764: flavuxanthin = sarprenoxanthin
